Cyclohexanamine (cpd00445) in ModelSEED biochemistry

formula C6H14N, charge 1, mass 100.0; SMILES [NH3+]C1CCCCC1; InChIKey PAFZNILMFXTMIY-UHFFFAOYSA-O

Synonyms: CYCLOHEXYLAMMONIUM ION; Cyclohexylamine; cyclohexanaminium; cyclohexylamine

KEGG C00571; MetaCyc CPD-303; ChEBI 42939

Formed in:
- H2O + Cylamic acid => Sulfate + Cyclohexanamine (rxn01866, EC 3.10.1.2)
- H2O + N-Cyclohexylformamide => Formate + Cyclohexanamine (rxn04749, EC 3.5.1.-)
Consumed in:
- H2O + O2 + Cyclohexanamine => NH3 + H2O2 + Cyclohexanone (rxn01600, EC 1.4.3.12)
- H2O + Cyclohexanamine + NAD-P-OR-NOP <=> NH3 + H+ + Cyclohexanone + NADH-P-OR-NOP (rxn58946)